Reaction: 5-methyluridine(1939) in 23S rRNA (MNXM1090014) + S-adenosyl-L-homocysteine (MNXM1102167) = uridine(1939) in 23S rRNA (MNXM1090015) + S-adenosyl-L-methionine (MNXM1363767)
Not balanced or not checked.

The same reaction in each source database:
- Rhea: uridine(1939) in 23S rRNA + S-adenosyl-L-methionine = 5-methyluridine(1939) in 23S rRNA + S-adenosyl-L-homocysteine + H(+)

Names: 23S rRNA (uracil(1939)-C(5))-methyltransferase
EC numbers: 2.1.1.190 (23S rRNA (uracil(1939)-C(5))-methyltransferase)
Source identifiers: Rhea 42908
MetaNetX MNXR168239
